Reaction: an N3-methylcytosine32 in tRNASer (MNXM1091392) + S-adenosyl-L-homocysteine (MNXM1102167) = S-adenosyl-L-methionine (MNXM1363767) + a cytidine1402 in 16S rRNA (MNXM9714)
Mass and charge balanced.
Compounds:
- an N3-methylcytosine32 in tRNASer (MNXM1091392; metacycM:N3-Methylcytosine-32-tRNA-Sers), C10H14N3O11P2*2, charge -1, SMILES [*]OP(=O)([O-])OC[C@H]1O[C@@H](N2C=CC(N)=[N+](C)C2=O)[C@H](O)[C@@H]1OP(=O)([O-])O[*]
- S-adenosyl-L-homocysteine (MNXM1102167; chebi:57856), C14H20N6O5S, charge 0, SMILES NC1=NC=NC2=C1N=CN2[C@@H]1O[C@H](CSCC[C@H]([NH3+])C(=O)[O-])[C@@H](O)[C@H]1O
- S-adenosyl-L-methionine (MNXM1363767; chebi:59789), C15H23N6O5S, charge 1, SMILES C[S+](CC[C@H]([NH3+])C(=O)[O-])C[C@H]1O[C@@H](N2C=NC3=C2N=CN=C3N)[C@H](O)[C@@H]1O
- a cytidine1402 in 16S rRNA (MNXM9714; metacycM:16S-rRNA-cytidine1402), C9H11N3O11P2*2, charge -2, SMILES [*]OP(=O)([O-])OC[C@H]1O[C@@H](N2C=CC(N)=NC2=O)[C@H](O)[C@@H]1OP(=O)([O-])O[*]

The same reaction in each source database:
- ModelSEED: S-Adenosyl-L-methionine + 16S-rRNA-cytidine1402 = S-Adenosyl-homocysteine + N3-Methylcytosine-32-tRNA-Sers

Names: tRNA(Thr) (cytosine(32)-N(3))-methyltransferase
EC numbers: 2.1.1.268 (tRNA(Thr) (cytosine(32)-N(3))-methyltransferase)
Source identifiers: ModelSEED rxn45093
MetaNetX MNXR186102
